Regulon: HEK2 regulon
Organism: Saccharomyces cerevisiae S288c
Source: YEASTRACT+ (part 2 of 2)
Targets: 3399 genes: 0 with DNA binding evidence, 3399 with expression evidence, 0 with both
Sign: positive means that the factor raises the gene's expression
Systematic name: YBL032W
Product: Hek2p

SNR57, SNR62, SNR68, SNR7-S, SNR75, SNR76, SNR77, SNR78, SNR8, SUF6, SUS1, YDR210W-B, YDR261W-A, YDR261W-B, YGR161W-A, YGR161W-B, YGR174W-A, YHR213W-B, YML045W-A, YMR050C, YMR051C, YOR192C-B, YOR192C-C, YNCO0029C, YNCG0023C,
YNCD0020W, YNCE0021C, RPR1, SCR1, MIN6, ADF1, SNR85, ICR1, PWR1, RUF20, COX26, WIP1, FMP49, MIN7, CMI8, YER145C-A, DPC13, YLR146W-A, YPR145C-A, YNCL0039W, RUF5-1, YHR054C-B, YKL104W-A, YHR052C-B, YMR008C-A,
YJR107C-A

RNA-seq analysis - TF Over-expression vs WT (indirect evidence; Cromie 2017, PMID 28673928). Strain F45. Condition: Yeast cultures were grown in synthetic (SM) or rich (YP) medium to OD 600 of 1.0. Genes positively regulated (1673):
PHO3, YBR096W, YMC2, CYC8, LYS2, TKL2, GRS1, PTC4, VMA2, CCZ1, AGP2, ATG42, IRA1, ADH5, RTC2, YSW1, APD1, IFA38, TOS1, EXO5, SWD3, GDT1, RIM2, PGI1, YBR197C,
MCM7, FTH1, DUR12, NGR1, SDS24, YBP1, PYC2, YBR220C, PDB1, ROT2, ARC40, VHC1, AAG1, THI2, VVS1, ALG7, GPX2, HIS7, ARO4, SPO23, DUT1, RIB5, SHM1, CHK1, RIF1,
PPS1, SSH1, YBR284W, APE3, YBR287W, APM3, VBA2, SUL1, PCA1, MAL31, MAL32, COS2, HMLALPHA1, MRC1, PRD1, LRE1, KTA1, EMC1, PDI1, YCL042W, GLK1, ATG22, LSB5, HIS4, FRM2,
KCC4, LEU2, NFS1, ILV6, STP22, LDB16, SAT4, ADP1, PGK1, CWH43, PET18, HSP30, YCR023C, SLM5, PMP1, FEN2, SYP1, RPS14A, ELO2, PHO87, MATALPHA1, PER1, RRT12, ARE1, YCR050C,
THR4, TVS1, HCM1, SED4, ATG15, CPR4, SSK22, ERS1, FUB1, PAT1, PTC6, TUP1, FIG2, KIN82, EMA35, RDS1, COS7, MPH2, SOR2, HXT15, YDL241W, LRG1, PHO13, BRE4, SSB1,
GCS1, WHI4, FMP45, CDC13, YDL218W, PRR2, YDL211C, UGA4, GLE1, HEM3, ACK1, YDL199C, GGC1, SEC31, SNF3, UFD2, RBS1, PPH22, VMA1, RPL41A, PCL9, DLD1, GLT1, UGA3, SFA1,
CDC9, LDB17, COP1, BPL1, RPO21, CDC53, CDC48, SNA4, UBP1, CYK3, POL3, PMT1, PMT5, UBX3, RAM1, YDL085C-A, SUB2, THI3, AHK1, YET3, BDF2, IDP1, USO1, PSA1, MCH1,
SLC1, SIR2, NAT1, GPR1, SLM3, ARP2, RTK1, DIA3, GPM2, OSH2, TSC13, MCD1, RMD1, SNQ2, GCV1, REG1, PST2, MRH1, ARO3, ENA5, ENA2, ENA1, HEM13, BAP3, HEM12,
TPI1, YOS9, LCB2, RPS13, TVP23, VTC5, ILT1, RLI1, TVP15, TMS1, TMN2, TRS85, ALT2, VBA4, SWF1, ARO1, YCF1, SAN1, MKC7, NUM1, CPR1, HOM2, SEC7, RSM24, SDH4,
NVJ3, CCT6, SLY1, COQ4, MSC2, UME6, ADR1, GTB1, HTB1, HTA1, ADK1, PCF11, COX20, HEM1, LYS4, FMN1, MRPL7, SEC26, AMD2, VHS1, YAP6, EXG2, YDR262W, DIN7, AKR1,
HEL2, PMP3, DPP1, HRQ1, SSD1, RSC3, PFU1, PMT7, SUM1, TFB1, HIM1, ASP1, MRPL35, YSP2, GPI8, MSN5, YDR341C, HXT7, HXT6, HXT3, MRP1, PAL1, YPS7, YPQ2, TRP4,
SPC110, KEI1, YPR1, CTS2, VPS74, BCS1, ARH1, EFT2, CIN10, RVS167, UBA2, RPB7, PDR15, ADE8, SIZ1, STE14, DFM1, ERD1, SIP1, SNX41, CYM1, GPI17, PPZ2, THI74, SSN2,
YHP1, PPN1, TSA2, NHX1, TOM1, PFA5, PKH3, UGO1, TRS31, JIP4, SNF1, RIB3, PAC11, GMC1, EMI2, GRH1, EUG1, SNA2, HLR1, APA2, CAB1, STL1, PAD1, YDR541C, YRF1-1,
YEL077C, DSF1, HXT13, YEL068C, CAN1, CIN8, HAT2, POL5, MAK10, RML2, FRD1, UTR2, UTR4, ANP1, UTR5, SPF1, BUD16, YEL028W, VMA3, YEL025C, GEA2, URA3, PMP2, NPP2, VAC8,
GLC3, MIT1, YEA4, MNN1, FMP52, YND1, SEC3, ISC1, FIR1, HOM3, HIS1, FCY21, FCY22, CEM1, ARG56, RNR1, ALD5, ICP55, SER3, ILV1, AIM10, DOT6, TRP2, MET6, GLE2,
KAP123, SWI4, SLX8, AVT6, DSE1, RSP5, SAK1, PMD1, GDI1, COX15, SPI1, YER152C, PET122, COG3, CHD1, DNF1, GRX4, TMT1, ECM32, BMH1, PDA1, DMC1, YRF1-2, YFL068W, YFL067W,
COS4, DDI3, AGP3, AQY3, DAK2, ZNF1, YFL051C, OTU1, FET5, ACT1, TUB2, RPO41, RIM15, AGX1, CAK1, CAF16, BST1, CDC4, SAD1, IOC3, GSY1, AIP5, YFR018C, CSS2, ATG18,
ROG3, LSB3, HIS2, CDC14, MET10, RPL2A, PHO4, IRC5, DUG1, BNA6, RET2, HXK1, IRC7, YGL262W, YGL260W, YPS5, YGL258W-A, HXK2, HFM1, GUS1, KAP114, CSE1, MTO1, YGL235W, ADE57,
SAP4, VRG4, SDT1, COG1, CLG1, SKI8, SPT16, CHC1, ARO8, MCM6, EMP24, MDS3, GCN1, YGL193C, IME4, TPN1, STR3, TOS3, MPT5, SAE2, XRN1, HUR1, PMR1, AIM14, YGL159W,
AMS1, NUT1, INO80, ARO2, RPL9A, GPI10, YGL140C, FLC3, SEC27, RPL1B, SCS3, RPS2, COQ8, YGL114W, RMD9, VPS73, SRM1, PAN2, SPC105, NUP145, GUP1, MIY3, RPL7A, SGF73, MRH4,
PUS2, PYC1, YBP2, MST27, HEM2, YGL039W, RPL30, SCW11, CWH41, TRP5, STT3, ALK1, GET1, ATE1, KAP122, ERG4, LEU1, PMA1, ERP6, PEX31, YGR017W, UGA1, MTL1, YGR025W, YGR026W,
GSC2, RPL26B, ORM1, BUD9, ADE6, COX18, VHT1, PIL1, NNF2, UTP22, VAS1, ESP1, PCP1, VOA1, CLB1, CLB6, DAM1, SPT6, MEP1, ASN2, VSB1, FHN1, PHB1, CAF130, TPO2,
CHO2, YGR164W, PSD2, YIP1, ATF2, PBP1, RNR4, UBR1, TYS1, HIP1, TDH3, YPP1, PMT6, YGR201C, ADE3, TDA10, SER2, RPS0A, GPI1, CCH1, TOS2, AZR1, DIE2, NAS6, SPG1,
PFK1, YAP1802, ENO1, COQ6, TNA1, APL6, MES1, CAB4, ZUO1, IMA1, MAL13, MAL11, MAL12, COS6, YRF1-3, YHL050C, COS8, ARN1, MUP3, ECM29, OCA5, WSC4, YHL026C, YHL017W, DUR3,
LAG1, TDA3, YSC84, ARG4, DED81, YHR020W, MYO1, MAS2, VMA16, RPN1, DAP2, YHI9, ERC1, YHR033W, PUT2, MSC7, SRB2, INM1, SMF2, GIC1, SSZ1, DYS1, ERG7, OSH3, QNS1,
YHR078W, IRE1, LAM4, NAM8, MSR1, HXT4, HXT5, SFB3, YHR112C, APE4, TOM71, SET1, CIA2, EPT1, FUR1, YHR131C, ECM14, NSG1, ARO9, DSE2, SKG6, MTC6, YAP1801, SOL3, THP2,
SPC97, ENO2, CTR2, STB5, SVP26, GND1, PTH1, ERG9, MDM31, MNL1, BAT1, YHR210C, IMD2, YHR218W, YIL177C, VTH1, CSS1, YIL165C, NIT1, YIL163C, SUC2, COA1, ESL1, MLP2, SLN1,
ATG32, PAN6, AXL2, TMA108, FLX1, RPL16A, FKH1, MET18, QDR2, HIS5, NUP159, POR2, SDP1, HOS4, SEC24, YIL108W, XBP1, SGA1, AVT7, AIM19, AIR1, THS1, RCI37, RPN2, SER33,
SPO22, HOP1, MAM33, YIL067C, RNR3, YIL060W, YIL059C, YIL054W, DFG10, NEO1, SYG1, MET30, PIG2, CBR1, TED1, PRM2, SSM4, HIS6, RPL2B, VID28, PDR11, TIR3, YIA6, EPS1, INP51,
PAN1, EGH1, YIR020C, DAL2, DCG1, MGA2, LYS1, NRE1, IRC24, GTT1, YPS6, YJL225C, YJL213W, OPT1, PEX2, ACO2, UBP12, ELO1, CDC6, YJL193W, SOP4, RPS22A, MNN11, RBH1, ATP12,
ATG27, RPL17B, CPS1, YJL163C, PIR5, FAR1, TIM17, TIF2, LCB3, URA2, TRK1, PBS2, RPE1, YJL118W, SET4, GSH1, PHS1, RNR2, RRN7, BBC1, MPS3, TPH3, CCT3, CYR1, SYS1,
OST1, AVT1, SAG1, TDH2, MET3, GPI14, YJR015W, ILV3, BNA1, RBH2, RAV1, RAD26, HUL4, GEF1, VPS55, OSM1, ARP3, TOR1, MIR1, JSN1, BUD4, YJR096W, ADO1, CPA2, YMR1,
PXP2, STE24, ATP2, IBA57, RPS5, YJR124C, VPS70, STR2, MNS1, MET5, HOM6, HIR3, PMT4, RPS4A, YJR146W, HMS2, DAN1, HXT16, SOR1, COS5, YKL222C, MCH2, SRY1, OXP1, SAC1,
TRP3, UBA1, EMC3, TOR2, PTK1, MST1, ACP1, SPE1, LST4, NNK1, MCD4, PIR1, KDX1, APE2, SRP102, NNR2, AVT3, TGL1, PMU1, OAC1, ABF1, YKL107W, AAT1, SEG2, HSL1,
YPF1, CYT2, MDH1, HOT13, TEF4, VMA5, PSG1, STB6, YKL070W, NUP100, MNR2, MSN4, FBA1, NUP120, DCW1, PTM1, RGT1, TUL1, YKL033W-A, IXR1, LAC1, BYE1, AUR1, VPS1, OSH6,
YKR015C, YKR018C, BCH2, SAP190, DAL80, SHB17, PLN1, TRK2, HFL1, MRS4, GLG1, TIF1, OAF3, PAM17, CCP1, GPT2, MET1, TRZ1, MTD1, TVP38, PTR2, RPL40B, YLL067C, YLL066C, FRE6,
YBT1, RNP1, RPL8B, GRC3, GPI13, PAU17, POM33, SPA2, DPS1, BPT1, PUF3, SPO75, DNM1, YLR001C, THI73, POM34, YEH2, AAT2, YLR030W, SMF3, MLH2, PAU23, PDC1, STU2, YLR046C,
FRE8, RPS0B, EMA19, SHM2, PET309, MEF1, LAM6, EMP70, GAA1, ALT1, XDJ1, GEP5, SUL2, IOC2, KIN2, CHA4, ERG27, CDC45, AHP1, HOG1, CFT2, ZRT2, PDC5, NHA1, SLS1,
ACF2, YLR152C, YLR162W, MAS1, SHH4, TFS1, SAM1, TOS4, ATG26, MSS51, ENT2, HRD3, TUB4, CCC1, BNA5, THI7, CSC1, ARV1, ERF2, YEF3, HAP1, GSY2, HSP60, RED1, RPS28B,
SEC22, CTS1, GUF1, COQ11, EXG1, HRI1, YLR302C, MET17, ACO1, STT4, SFH1, CHS5, RPP0, SPO77, FKS1, TAL1, ILV5, ADE13, DCR2, NMD4, ROM2, ELO3, VID22, STP3, SEC61,
CTF3, IKI3, STE23, AFG2, SKI2, BDF1, SFP1, INA1, URA4, DCK1, SPP382, TDA5, CRN1, SEN1, IMD3, ECM30, CAR2, VMA6, HMG2, LEU3, GAB1, YLR464W, YRF1-4, YRF1-5, YML133C,
RSC9, NAB6, ATR1, BUL2, MDM1, NUP188, CAC2, CUE4, ARG81, TUB1, YML083C, TCB3, DAK1, ERV41, OGG1, NTE1, HUG1, IMD4, SUR7, GAL80, RSE1, GSF2, PRP39, AMD1, NDC1,
USA1, YOX1, NSE5, OST6, YML018C, PSP2, PPZ1, UBX2, SPT5, CDC5, PLB2, PLB1, CLU1, SEC59, SOK2, STB4, ARP9, NUP116, STV1, ARG7, RIM9, CTF18, NAM7, VBA1, AIP1,
CTF13, SNO1, SNZ1, PGM2, MYO5, YMR114C, ASC1, SHH3, ASI1, ADE17, YMR122C, STO1, DLT1, POM152, REC114, GID8, RIM11, LDO16, SWP1, YMR155W, AIM36, MME1, CEP3, HOT1, ECM5,
YMR181C, RGM1, GCV2, SPG5, YMR196W, TOM40, PFK2, YMR206W, ERG12, YMR209C, EFR3, GAS3, ESC1, FMP42, PEP5, BCH1, ZRC1, FAA4, GAD1, MLO1, YMR253C, PET111, TPS3, SCS7, RCE1,
BUL1, ATR2, HER2, LCB1, PRC1, ADE4, FKS3, GAS1, PSE1, YMR315W, YMR317W, ADH6, FET4, YMR320W, YMR321C, YRF1-6, COS1, RPD3, PEX6, EGT2, LEM3, VNX1, ABH1, PHA2, SKP2,
MCK1, BXI1, RPL18B, TOS6, MON2, RIM21, MID1, CAF40, SEC21, WSC2, ERG24, PRM1, CAF120, MET2, BOR1, TOF1, SEC2, BNI1, PDR17, YIF1, POL2, ORC5, SIP3, FOL1, CRS1,
SLA2, ZWF1, NAR1, KEX2, YTP1, POP1, ADE12, ALG9, RAP1, SSB2, NNR1, WHI3, YNL190W, SRP1, MRPL19, NPR1, TDA7, SKO1, YGP1, YCK2, MPF1, MEP2, SRV2, YNL134C, ESBP6,
YNL115C, YNL108C, LEU4, POL1, AVT4, YNL095C, MKT1, EOS1, MLF3, MSK1, RNH201, LAT1, RPL16B, SUN4, AQR1, POR1, SFB2, ALG11, YNL046W, LAP2, COG6, IDH1, KTR5, EFM6, FAP1,
YNL019C, PUB1, HEF3, YNL011C, ASI3, HRB1, LRO1, NRM1, PHO91, YNR014W, TIM23, YNR021W, ALG12, ABZ1, SOL1, MRPS12, DBP6, LYS9, BRE5, POP2, HOL1, BIO3, FRE4, YNR061C, DSE4,
YNR071C, HXT17, MAN2, ENB1, HPF1, FRE7, SPT20, CTR9, ARG8, RTC1, ALR1, HRP1, SMF1, RPL18A, MCH4, YOL118C, SHR5, YOL107W, ITR2, SDD3, WRS1, HMI1, RFC4, YPQ1, SPO21,
MSH2, DUF1, ADH1, IRA2, MDM20, YOL075C, DSC2, RIB2, INP54, MET22, CRT10, APM4, PRS5, MAM3, GPD2, ARG1, YOL057W, GPM3, THI20, GSH2, RRT8, MSE1, IFM1, TAT2, PLB3,
CSI2, PFA4, IZH2, PHO80, ALG6, TIR4, TIR2, AUS1, YOR012W, ROD1, AHC1, HST3, CIN5, DFG16, AKR2, SHE4, RPL3, ALG8, NRT1, SGO1, ATX2, TGL5, OST3, TCB1, YVC1,
ECM3, RPS7A, NUP1, KTR1, LEU9, INP53, TFC7, CEX1, RPO31, RTC5, GCY1, UBP2, ADE2, ORT1, EFT1, SIA1, THI80, SMP3, RPB2, MTR10, SEY1, GLN4, DCS2, ALE1, LAS17,
SER1, TUF1, SPR1, THI72, HIS3, DED1, STE13, ODC2, ISU2, HER1, MCP1, WTM2, MKK1, KIN4, MET7, SSP2, DGA1, ENV9, SEC63, GCD1, PAC1, VPH1, TPO4, YPK9, YOR292C,
DGK1, GNT1, PMT3, LDB19, PRO2, MYO2, PDR10, SCD5, VMA4, MRS2, ALA1, KRE5, RPA190, YOR342C, MEK1, MSC6, GDS1, PRT1, PIP2, YOR365C, NUD1, ATF1, AMF1, FRE5, FDH1,
FEX1, YRF1-7, SAM3, SAM4, PBI1, MDL2, KAR9, YPL264C, YPL257W, CLN2, BBP1, HFI1, VIK1, YPL245W, HUT1, VMA11, FAS2, USV1, ALG5, NEW1, FMP40, PCL8, THI6, RKM1, RPL7B,
NAB3, GUP2, UIP4, MRN1, PPQ1, COX10, CDC60, PEP4, RAD53, KES1, RPL33A, GIP3, ISU1, COX11, RPL5, TBF1, MEI5, DBP1, HOS3, BEM3, MSD1, MSY1, EEB1, SSU1, YDC1,
RPS9A, GCR1, UBP16, BTS1, RGL1, PDR12, DIG1, CAM1, MRX11, ISM1, PMA2, SRL4, SVL3, TRM44, MET12, ECM23, CTF19, IRC15, SWI1, HST2, NCR1, AIM45, RPA135, MRX21, MCM4,
AGC1, YPR027C, HTS1, ARP7, VMA13, MCM16, ATG11, NHP6A, YPR053C, SMK1, YMC1, UBA3, YPR071W, TKL1, YPR089W, NVJ2, COG4, GLD1, PIS1, ALE2, RGC1, MRI1, CLB2, THI22, AXL1,
ANT1, TOM5, MEP3, ASN1, YPR147C, NCE102, TPO3, TDA6, KRE6, GPH1, MET16, BET2, SEC23, GDB1, ATG13, OPT2, YPR196W, YPR203W, HRA1, GDH3, BDH2, BDH1, CNE1, GEM1, GCV3,
PTA1, ERV46, CDC19, FUN12, GIP4, MYO4, DRS2, PMT2, FUN26, CCR4, PSK1, SPO7, ERP2, TFC3, ERP1, SWD1, PRM9, MST28, FLO1, YBL113C, YBL112C, YBL111C, SRO77, SEA4, SFT2,
ATP1, BNA4, AVT5, BOI1, ALG3, PET112, NUP170, ILS1, AST1, UBP13, SEF1, SHP1, PTC3, SAS3, PIN4, MOH1, RRT1, EDE1, COR1, HEK2, NCL1, PIM1, RFT1, PEP1, FMT1,
SCT1, HIR1, SLA1, HTA2, HTB2, NTH2, COQ1, DSF2, FLR1, HHF1, KAP104, GAL10, GAL1, CSG2, SCO1, CHS2, FAT1, CST26, QDR3, TCM62, YRO2, AKL1, BAP2, PFF1, ECM33,
AAC3, IST2, POL30, KHA1, TOK1, SRS2, GWT1, ARP4, SCP160, PRY3, ICS3, NET1, PSF2, ARG2, YJL070C, LAS21, NUP82, BNA3, YHC3, BIT61, TDH1, IRC8, SDH9, GYP6, NSP1,
NUP192, VPS53, NFT1, YKR104W, YPR204W, YBR196C-A, RDN25-2, CSH1, YDR316W-B, LYS20, YER160C, YER175W-A, MIN10, TLC1, YGR035W-A, RDN5-6, YHR175W-A, YIL046W-A, YLR156C-A, LYS21, YLR035C-A, YLR154C-H, YLR154C-G, RRT15, YLR227W-B,
YLR285C-A, YNL277W-A, YNL284C-B, KSH1, YOR376W-A, YRF1-8, YPR158C-D, YPR137C-B, TRT2, AAP1, SNR47, SNR51, SNR6, SNR66, SNR70, SUP19, YBR012W-B, YNL054W-B, YNCM0023C, MEO1, YCL048W-A, RDN5-2, RDN5-3

RNA-seq analysis - TF Over-expression vs WT (indirect evidence; Cromie 2017, PMID 28673928). Strain F45. Condition: 4 days of growth on YPD (with 2% glucose plus G418 to maintain plasmid selection) plates at 30 °C. Transcription factor gene overexpression. Genes positively regulated (1673):
PHO3, YBR096W, YMC2, CYC8, LYS2, TKL2, GRS1, PTC4, VMA2, CCZ1, AGP2, ATG42, IRA1, ADH5, RTC2, YSW1, APD1, IFA38, TOS1, EXO5, SWD3, GDT1, RIM2, PGI1, YBR197C,
MCM7, FTH1, DUR12, NGR1, SDS24, YBP1, PYC2, YBR220C, PDB1, ROT2, ARC40, VHC1, AAG1, THI2, VVS1, ALG7, GPX2, HIS7, ARO4, SPO23, DUT1, RIB5, SHM1, CHK1, RIF1,
PPS1, SSH1, YBR284W, APE3, YBR287W, APM3, VBA2, SUL1, PCA1, MAL31, MAL32, COS2, HMLALPHA1, MRC1, PRD1, LRE1, KTA1, EMC1, PDI1, YCL042W, GLK1, ATG22, LSB5, HIS4, FRM2,
KCC4, LEU2, NFS1, ILV6, STP22, LDB16, SAT4, ADP1, PGK1, CWH43, PET18, HSP30, YCR023C, SLM5, PMP1, FEN2, SYP1, RPS14A, ELO2, PHO87, MATALPHA1, PER1, RRT12, ARE1, YCR050C,
THR4, TVS1, HCM1, SED4, ATG15, CPR4, SSK22, ERS1, FUB1, PAT1, PTC6, TUP1, FIG2, KIN82, EMA35, RDS1, COS7, MPH2, SOR2, HXT15, YDL241W, LRG1, PHO13, BRE4, SSB1,
GCS1, WHI4, FMP45, CDC13, YDL218W, PRR2, YDL211C, UGA4, GLE1, HEM3, ACK1, YDL199C, GGC1, SEC31, SNF3, UFD2, RBS1, PPH22, VMA1, RPL41A, PCL9, DLD1, GLT1, UGA3, SFA1,
CDC9, LDB17, COP1, BPL1, RPO21, CDC53, CDC48, SNA4, UBP1, CYK3, POL3, PMT1, PMT5, UBX3, RAM1, YDL085C-A, SUB2, THI3, AHK1, YET3, BDF2, IDP1, USO1, PSA1, MCH1,
SLC1, SIR2, NAT1, GPR1, SLM3, ARP2, RTK1, DIA3, GPM2, OSH2, TSC13, MCD1, RMD1, SNQ2, GCV1, REG1, PST2, MRH1, ARO3, ENA5, ENA2, ENA1, HEM13, BAP3, HEM12,
TPI1, YOS9, LCB2, RPS13, TVP23, VTC5, ILT1, RLI1, TVP15, TMS1, TMN2, TRS85, ALT2, VBA4, SWF1, ARO1, YCF1, SAN1, MKC7, NUM1, CPR1, HOM2, SEC7, RSM24, SDH4,
NVJ3, CCT6, SLY1, COQ4, MSC2, UME6, ADR1, GTB1, HTB1, HTA1, ADK1, PCF11, COX20, HEM1, LYS4, FMN1, MRPL7, SEC26, AMD2, VHS1, YAP6, EXG2, YDR262W, DIN7, AKR1,
HEL2, PMP3, DPP1, HRQ1, SSD1, RSC3, PFU1, PMT7, SUM1, TFB1, HIM1, ASP1, MRPL35, YSP2, GPI8, MSN5, YDR341C, HXT7, HXT6, HXT3, MRP1, PAL1, YPS7, YPQ2, TRP4,
SPC110, KEI1, YPR1, CTS2, VPS74, BCS1, ARH1, EFT2, CIN10, RVS167, UBA2, RPB7, PDR15, ADE8, SIZ1, STE14, DFM1, ERD1, SIP1, SNX41, CYM1, GPI17, PPZ2, THI74, SSN2,
YHP1, PPN1, TSA2, NHX1, TOM1, PFA5, PKH3, UGO1, TRS31, JIP4, SNF1, RIB3, PAC11, GMC1, EMI2, GRH1, EUG1, SNA2, HLR1, APA2, CAB1, STL1, PAD1, YDR541C, YRF1-1,
YEL077C, DSF1, HXT13, YEL068C, CAN1, CIN8, HAT2, POL5, MAK10, RML2, FRD1, UTR2, UTR4, ANP1, UTR5, SPF1, BUD16, YEL028W, VMA3, YEL025C, GEA2, URA3, PMP2, NPP2, VAC8,
GLC3, MIT1, YEA4, MNN1, FMP52, YND1, SEC3, ISC1, FIR1, HOM3, HIS1, FCY21, FCY22, CEM1, ARG56, RNR1, ALD5, ICP55, SER3, ILV1, AIM10, DOT6, TRP2, MET6, GLE2,
KAP123, SWI4, SLX8, AVT6, DSE1, RSP5, SAK1, PMD1, GDI1, COX15, SPI1, YER152C, PET122, COG3, CHD1, DNF1, GRX4, TMT1, ECM32, BMH1, PDA1, DMC1, YRF1-2, YFL068W, YFL067W,
COS4, DDI3, AGP3, AQY3, DAK2, ZNF1, YFL051C, OTU1, FET5, ACT1, TUB2, RPO41, RIM15, AGX1, CAK1, CAF16, BST1, CDC4, SAD1, IOC3, GSY1, AIP5, YFR018C, CSS2, ATG18,
ROG3, LSB3, HIS2, CDC14, MET10, RPL2A, PHO4, IRC5, DUG1, BNA6, RET2, HXK1, IRC7, YGL262W, YGL260W, YPS5, YGL258W-A, HXK2, HFM1, GUS1, KAP114, CSE1, MTO1, YGL235W, ADE57,
SAP4, VRG4, SDT1, COG1, CLG1, SKI8, SPT16, CHC1, ARO8, MCM6, EMP24, MDS3, GCN1, YGL193C, IME4, TPN1, STR3, TOS3, MPT5, SAE2, XRN1, HUR1, PMR1, AIM14, YGL159W,
AMS1, NUT1, INO80, ARO2, RPL9A, GPI10, YGL140C, FLC3, SEC27, RPL1B, SCS3, RPS2, COQ8, YGL114W, RMD9, VPS73, SRM1, PAN2, SPC105, NUP145, GUP1, MIY3, RPL7A, SGF73, MRH4,
PUS2, PYC1, YBP2, MST27, HEM2, YGL039W, RPL30, SCW11, CWH41, TRP5, STT3, ALK1, GET1, ATE1, KAP122, ERG4, LEU1, PMA1, ERP6, PEX31, YGR017W, UGA1, MTL1, YGR025W, YGR026W,
GSC2, RPL26B, ORM1, BUD9, ADE6, COX18, VHT1, PIL1, NNF2, UTP22, VAS1, ESP1, PCP1, VOA1, CLB1, CLB6, DAM1, SPT6, MEP1, ASN2, VSB1, FHN1, PHB1, CAF130, TPO2,
CHO2, YGR164W, PSD2, YIP1, ATF2, PBP1, RNR4, UBR1, TYS1, HIP1, TDH3, YPP1, PMT6, YGR201C, ADE3, TDA10, SER2, RPS0A, GPI1, CCH1, TOS2, AZR1, DIE2, NAS6, SPG1,
PFK1, YAP1802, ENO1, COQ6, TNA1, APL6, MES1, CAB4, ZUO1, IMA1, MAL13, MAL11, MAL12, COS6, YRF1-3, YHL050C, COS8, ARN1, MUP3, ECM29, OCA5, WSC4, YHL026C, YHL017W, DUR3,
LAG1, TDA3, YSC84, ARG4, DED81, YHR020W, MYO1, MAS2, VMA16, RPN1, DAP2, YHI9, ERC1, YHR033W, PUT2, MSC7, SRB2, INM1, SMF2, GIC1, SSZ1, DYS1, ERG7, OSH3, QNS1,
YHR078W, IRE1, LAM4, NAM8, MSR1, HXT4, HXT5, SFB3, YHR112C, APE4, TOM71, SET1, CIA2, EPT1, FUR1, YHR131C, ECM14, NSG1, ARO9, DSE2, SKG6, MTC6, YAP1801, SOL3, THP2,
SPC97, ENO2, CTR2, STB5, SVP26, GND1, PTH1, ERG9, MDM31, MNL1, BAT1, YHR210C, IMD2, YHR218W, YIL177C, VTH1, CSS1, YIL165C, NIT1, YIL163C, SUC2, COA1, ESL1, MLP2, SLN1,
ATG32, PAN6, AXL2, TMA108, FLX1, RPL16A, FKH1, MET18, QDR2, HIS5, NUP159, POR2, SDP1, HOS4, SEC24, YIL108W, XBP1, SGA1, AVT7, AIM19, AIR1, THS1, RCI37, RPN2, SER33,
SPO22, HOP1, MAM33, YIL067C, RNR3, YIL060W, YIL059C, YIL054W, DFG10, NEO1, SYG1, MET30, PIG2, CBR1, TED1, PRM2, SSM4, HIS6, RPL2B, VID28, PDR11, TIR3, YIA6, EPS1, INP51,
PAN1, EGH1, YIR020C, DAL2, DCG1, MGA2, LYS1, NRE1, IRC24, GTT1, YPS6, YJL225C, YJL213W, OPT1, PEX2, ACO2, UBP12, ELO1, CDC6, YJL193W, SOP4, RPS22A, MNN11, RBH1, ATP12,
ATG27, RPL17B, CPS1, YJL163C, PIR5, FAR1, TIM17, TIF2, LCB3, URA2, TRK1, PBS2, RPE1, YJL118W, SET4, GSH1, PHS1, RNR2, RRN7, BBC1, MPS3, TPH3, CCT3, CYR1, SYS1,
OST1, AVT1, SAG1, TDH2, MET3, GPI14, YJR015W, ILV3, BNA1, RBH2, RAV1, RAD26, HUL4, GEF1, VPS55, OSM1, ARP3, TOR1, MIR1, JSN1, BUD4, YJR096W, ADO1, CPA2, YMR1,
PXP2, STE24, ATP2, IBA57, RPS5, YJR124C, VPS70, STR2, MNS1, MET5, HOM6, HIR3, PMT4, RPS4A, YJR146W, HMS2, DAN1, HXT16, SOR1, COS5, YKL222C, MCH2, SRY1, OXP1, SAC1,
TRP3, UBA1, EMC3, TOR2, PTK1, MST1, ACP1, SPE1, LST4, NNK1, MCD4, PIR1, KDX1, APE2, SRP102, NNR2, AVT3, TGL1, PMU1, OAC1, ABF1, YKL107W, AAT1, SEG2, HSL1,
YPF1, CYT2, MDH1, HOT13, TEF4, VMA5, PSG1, STB6, YKL070W, NUP100, MNR2, MSN4, FBA1, NUP120, DCW1, PTM1, RGT1, TUL1, YKL033W-A, IXR1, LAC1, BYE1, AUR1, VPS1, OSH6,
YKR015C, YKR018C, BCH2, SAP190, DAL80, SHB17, PLN1, TRK2, HFL1, MRS4, GLG1, TIF1, OAF3, PAM17, CCP1, GPT2, MET1, TRZ1, MTD1, TVP38, PTR2, RPL40B, YLL067C, YLL066C, FRE6,
YBT1, RNP1, RPL8B, GRC3, GPI13, PAU17, POM33, SPA2, DPS1, BPT1, PUF3, SPO75, DNM1, YLR001C, THI73, POM34, YEH2, AAT2, YLR030W, SMF3, MLH2, PAU23, PDC1, STU2, YLR046C,
FRE8, RPS0B, EMA19, SHM2, PET309, MEF1, LAM6, EMP70, GAA1, ALT1, XDJ1, GEP5, SUL2, IOC2, KIN2, CHA4, ERG27, CDC45, AHP1, HOG1, CFT2, ZRT2, PDC5, NHA1, SLS1,
ACF2, YLR152C, YLR162W, MAS1, SHH4, TFS1, SAM1, TOS4, ATG26, MSS51, ENT2, HRD3, TUB4, CCC1, BNA5, THI7, CSC1, ARV1, ERF2, YEF3, HAP1, GSY2, HSP60, RED1, RPS28B,
SEC22, CTS1, GUF1, COQ11, EXG1, HRI1, YLR302C, MET17, ACO1, STT4, SFH1, CHS5, RPP0, SPO77, FKS1, TAL1, ILV5, ADE13, DCR2, NMD4, ROM2, ELO3, VID22, STP3, SEC61,
CTF3, IKI3, STE23, AFG2, SKI2, BDF1, SFP1, INA1, URA4, DCK1, SPP382, TDA5, CRN1, SEN1, IMD3, ECM30, CAR2, VMA6, HMG2, LEU3, GAB1, YLR464W, YRF1-4, YRF1-5, YML133C,
RSC9, NAB6, ATR1, BUL2, MDM1, NUP188, CAC2, CUE4, ARG81, TUB1, YML083C, TCB3, DAK1, ERV41, OGG1, NTE1, HUG1, IMD4, SUR7, GAL80, RSE1, GSF2, PRP39, AMD1, NDC1,
USA1, YOX1, NSE5, OST6, YML018C, PSP2, PPZ1, UBX2, SPT5, CDC5, PLB2, PLB1, CLU1, SEC59, SOK2, STB4, ARP9, NUP116, STV1, ARG7, RIM9, CTF18, NAM7, VBA1, AIP1,
CTF13, SNO1, SNZ1, PGM2, MYO5, YMR114C, ASC1, SHH3, ASI1, ADE17, YMR122C, STO1, DLT1, POM152, REC114, GID8, RIM11, LDO16, SWP1, YMR155W, AIM36, MME1, CEP3, HOT1, ECM5,
YMR181C, RGM1, GCV2, SPG5, YMR196W, TOM40, PFK2, YMR206W, ERG12, YMR209C, EFR3, GAS3, ESC1, FMP42, PEP5, BCH1, ZRC1, FAA4, GAD1, MLO1, YMR253C, PET111, TPS3, SCS7, RCE1,
BUL1, ATR2, HER2, LCB1, PRC1, ADE4, FKS3, GAS1, PSE1, YMR315W, YMR317W, ADH6, FET4, YMR320W, YMR321C, YRF1-6, COS1, RPD3, PEX6, EGT2, LEM3, VNX1, ABH1, PHA2, SKP2,
MCK1, BXI1, RPL18B, TOS6, MON2, RIM21, MID1, CAF40, SEC21, WSC2, ERG24, PRM1, CAF120, MET2, BOR1, TOF1, SEC2, BNI1, PDR17, YIF1, POL2, ORC5, SIP3, FOL1, CRS1,
SLA2, ZWF1, NAR1, KEX2, YTP1, POP1, ADE12, ALG9, RAP1, SSB2, NNR1, WHI3, YNL190W, SRP1, MRPL19, NPR1, TDA7, SKO1, YGP1, YCK2, MPF1, MEP2, SRV2, YNL134C, ESBP6,
YNL115C, YNL108C, LEU4, POL1, AVT4, YNL095C, MKT1, EOS1, MLF3, MSK1, RNH201, LAT1, RPL16B, SUN4, AQR1, POR1, SFB2, ALG11, YNL046W, LAP2, COG6, IDH1, KTR5, EFM6, FAP1,
YNL019C, PUB1, HEF3, YNL011C, ASI3, HRB1, LRO1, NRM1, PHO91, YNR014W, TIM23, YNR021W, ALG12, ABZ1, SOL1, MRPS12, DBP6, LYS9, BRE5, POP2, HOL1, BIO3, FRE4, YNR061C, DSE4,
YNR071C, HXT17, MAN2, ENB1, HPF1, FRE7, SPT20, CTR9, ARG8, RTC1, ALR1, HRP1, SMF1, RPL18A, MCH4, YOL118C, SHR5, YOL107W, ITR2, SDD3, WRS1, HMI1, RFC4, YPQ1, SPO21,
MSH2, DUF1, ADH1, IRA2, MDM20, YOL075C, DSC2, RIB2, INP54, MET22, CRT10, APM4, PRS5, MAM3, GPD2, ARG1, YOL057W, GPM3, THI20, GSH2, RRT8, MSE1, IFM1, TAT2, PLB3,
CSI2, PFA4, IZH2, PHO80, ALG6, TIR4, TIR2, AUS1, YOR012W, ROD1, AHC1, HST3, CIN5, DFG16, AKR2, SHE4, RPL3, ALG8, NRT1, SGO1, ATX2, TGL5, OST3, TCB1, YVC1,
ECM3, RPS7A, NUP1, KTR1, LEU9, INP53, TFC7, CEX1, RPO31, RTC5, GCY1, UBP2, ADE2, ORT1, EFT1, SIA1, THI80, SMP3, RPB2, MTR10, SEY1, GLN4, DCS2, ALE1, LAS17,
SER1, TUF1, SPR1, THI72, HIS3, DED1, STE13, ODC2, ISU2, HER1, MCP1, WTM2, MKK1, KIN4, MET7, SSP2, DGA1, ENV9, SEC63, GCD1, PAC1, VPH1, TPO4, YPK9, YOR292C,
DGK1, GNT1, PMT3, LDB19, PRO2, MYO2, PDR10, SCD5, VMA4, MRS2, ALA1, KRE5, RPA190, YOR342C, MEK1, MSC6, GDS1, PRT1, PIP2, YOR365C, NUD1, ATF1, AMF1, FRE5, FDH1,
FEX1, YRF1-7, SAM3, SAM4, PBI1, MDL2, KAR9, YPL264C, YPL257W, CLN2, BBP1, HFI1, VIK1, YPL245W, HUT1, VMA11, FAS2, USV1, ALG5, NEW1, FMP40, PCL8, THI6, RKM1, RPL7B,
NAB3, GUP2, UIP4, MRN1, PPQ1, COX10, CDC60, PEP4, RAD53, KES1, RPL33A, GIP3, ISU1, COX11, RPL5, TBF1, MEI5, DBP1, HOS3, BEM3, MSD1, MSY1, EEB1, SSU1, YDC1,
RPS9A, GCR1, UBP16, BTS1, RGL1, PDR12, DIG1, CAM1, MRX11, ISM1, PMA2, SRL4, SVL3, TRM44, MET12, ECM23, CTF19, IRC15, SWI1, HST2, NCR1, AIM45, RPA135, MRX21, MCM4,
AGC1, YPR027C, HTS1, ARP7, VMA13, MCM16, ATG11, NHP6A, YPR053C, SMK1, YMC1, UBA3, YPR071W, TKL1, YPR089W, NVJ2, COG4, GLD1, PIS1, ALE2, RGC1, MRI1, CLB2, THI22, AXL1,
ANT1, TOM5, MEP3, ASN1, YPR147C, NCE102, TPO3, TDA6, KRE6, GPH1, MET16, BET2, SEC23, GDB1, ATG13, OPT2, YPR196W, YPR203W, HRA1, GDH3, BDH2, BDH1, CNE1, GEM1, GCV3,
PTA1, ERV46, CDC19, FUN12, GIP4, MYO4, DRS2, PMT2, FUN26, CCR4, PSK1, SPO7, ERP2, TFC3, ERP1, SWD1, PRM9, MST28, FLO1, YBL113C, YBL112C, YBL111C, SRO77, SEA4, SFT2,
ATP1, BNA4, AVT5, BOI1, ALG3, PET112, NUP170, ILS1, AST1, UBP13, SEF1, SHP1, PTC3, SAS3, PIN4, MOH1, RRT1, EDE1, COR1, HEK2, NCL1, PIM1, RFT1, PEP1, FMT1,
SCT1, HIR1, SLA1, HTA2, HTB2, NTH2, COQ1, DSF2, FLR1, HHF1, KAP104, GAL10, GAL1, CSG2, SCO1, CHS2, FAT1, CST26, QDR3, TCM62, YRO2, AKL1, BAP2, PFF1, ECM33,
AAC3, IST2, POL30, KHA1, TOK1, SRS2, GWT1, ARP4, SCP160, PRY3, ICS3, NET1, PSF2, ARG2, YJL070C, LAS21, NUP82, BNA3, YHC3, BIT61, TDH1, IRC8, SDH9, GYP6, NSP1,
NUP192, VPS53, NFT1, YKR104W, YPR204W, YBR196C-A, RDN25-2, CSH1, YDR316W-B, LYS20, YER160C, YER175W-A, MIN10, TLC1, YGR035W-A, RDN5-6, YHR175W-A, YIL046W-A, YLR156C-A, LYS21, YLR035C-A, YLR154C-H, YLR154C-G, RRT15, YLR227W-B,
YLR285C-A, YNL277W-A, YNL284C-B, KSH1, YOR376W-A, YRF1-8, YPR158C-D, YPR137C-B, TRT2, AAP1, SNR47, SNR51, SNR6, SNR66, SNR70, SUP19, YBR012W-B, YNL054W-B, YNCM0023C, MEO1, YCL048W-A, RDN5-2, RDN5-3
